O-Phosphoseryl-tRNA(Sec) (cpd16442) in ModelSEED biochemistry

formula C18H28NO21P3R3, charge -3, mass 313.0

KEGG C16638

Formed in:
- ATP + L-Seryl-tRNA(Sec) <=> ADP + H+ + O-Phosphoseryl-tRNA(Sec) (rxn11751, EC 2.7.1.164)
Consumed in:
- H+ + Selenophosphate + O-Phosphoseryl-tRNA(Sec) <=> PPi + L-Selenocysteinyl-tRNA(Sec) (rxn11752, EC 2.9.1.-, 2.9.1.2)
- H2O + Selenophosphate + O-Phosphoseryl-tRNA(Sec) <=> 2 Phosphate + L-Selenocysteinyl-tRNA(Sec) (rxn39888)